A biosynthetic gene cluster
Organism: Streptomyces olivaceus (NCBI taxon 47716)
Biosynthetic class: PKS
Locus: MN396889.1, positions 1-102694. Evidence linking the locus to the compound: Knock-out studies
Annotation: completeness unknown, quality questionable.

Genes, in cluster order
QFU80876.1 (374 aa, - strand): macrolide glycosyltransferase. predicted role: biosynthetic; domains MGT
QFU80877.1 (260 aa, + strand): FkbM family methyltransferase
QFU80878.1 (195 aa, + strand): TetR type regulatory protein. predicted role: regulatory
QFU80879.1 (497 aa, - strand): efflux permease. predicted role: transport
QFU80880.1 (392 aa, + strand): p450 monooxygenase. predicted role: biosynthetic, additional; domains p450
QFU80881.1 (326 aa, + strand): aldo/keto reductase. predicted role: biosynthetic, additional
QFU80882.1 (271 aa, + strand): sugar-O-methyltransferase
QFU80883.1 (384 aa, - strand): sugar 4-aminotransferase. predicted role: biosynthetic, additional; domain order Aminotran_5
QFU80884.1 (201 aa, + strand): SAM-dependent methyltransferase
QFU80885.1 (197 aa, - strand): hypothetical protein
QFU80886.1 (391 aa, + strand): glycosyltransferase. predicted role: biosynthetic; domains MGT
QFU80887.1 (3936 aa, - strand): PKS. predicted role: biosynthetic; domain order PKS_Docking_Nterm - PKS_KS(Modular-KS) - PKS_AT - PKS_DH - PKS_ER - PKS_KR - PKS_PP - PKS_KS(Modular-KS) - PKS_AT - PKS_DH - PKS_KR - ACP - PKS_Docking_Cterm
QFU80888.1 (483 aa, + strand): sugar 2,3-dehydratase
QFU80889.1 (253 aa, + strand): thioesterase. predicted role: biosynthetic, additional; domain order Thioesterase
QFU80890.1 (313 aa, + strand): FAD-dependent oxidoreductase. predicted role: biosynthetic, additional
QFU80891.1 (416 aa, - strand): glycosyltransferase. predicted role: biosynthetic; domains MGT
QFU80892.1 (476 aa, - strand): glycosyltransferase. predicted role: biosynthetic; domains MGT
QFU80893.1 (680 aa, - strand): hydrolase superfamily dihydrolipo-amide acyltransferase-like protein
QFU80894.1 (75 aa, - strand): ACP. predicted role: biosynthetic, additional; domain order PP-binding
QFU80895.1 (621 aa, - strand): FkbH-like protein. predicted role: biosynthetic, additional; domain order FkbH
QFU80896.1 (342 aa, - strand): ketoacyl acyl carrier protein synthase III. predicted role: biosynthetic, additional; domains fabH
QFU80897.1 (492 aa, - strand): FAD-dependent oxidoreductase. predicted role: biosynthetic, additional
QFU80898.1 (1573 aa, - strand): PKS. predicted role: biosynthetic; domain order PKS_Docking_Nterm - PKS_KS(Modular-KS) - PKS_AT - PKS_KR - ACP
QFU80899.1 (1798 aa, - strand): PKS. predicted role: biosynthetic; domain order PKS_KS(Modular-KS) - PKS_AT - PKS_DH - PKS_KR - ACP - PKS_Docking_Cterm
QFU80900.1 (4376 aa, - strand): PKS. predicted role: biosynthetic; domain order PKS_KR - ACP - PKS_KS(Modular-KS) - PKS_AT - PKS_DH - PKS_KR - ACP - PKS_KS(Modular-KS) - PKS_AT - PKS_DH - PKS_KR - PKS_PP - PKS_Docking_Cterm
QFU80901.1 (2881 aa, - strand): PKS. predicted role: biosynthetic; domain order PKS_Docking_Nterm - PKS_KS(Modular-KS) - PKS_AT - PKS_DH - PKS_KR - ACP - PKS_KS(Modular-KS) - PKS_AT - PKS_DH
QFU80902.1 (6362 aa, - strand): PKS. predicted role: biosynthetic; domain order PKS_KS(Hybrid-KS) - PKS_AT - ACP - PKS_KS(Modular-KS) - PKS_AT - PKS_DH - PKS_KR - PKS_PP - PKS_KS(Modular-KS) - PKS_AT - PKS_DH - PKS_KR - ACP - PKS_KS(Modular-KS) - PKS_AT - PKS_DH - PKS_KR - PKS_PP - PKS_Docking_Cterm
QFU80903.1 (151 aa, - strand): hypothetical protein
QFU80904.1 (414 aa, - strand): sugar 3-C-methyl transferase
QFU80905.1 (373 aa, - strand): sugar 3-aminotransferase. predicted role: biosynthetic, additional; domains DegT_DnrJ_EryC1
QFU80906.1 (439 aa, - strand): acyl-CoA dehydrogenase. predicted role: biosynthetic; domains CaiA, Acyl-CoA_dh_N, Acyl-CoA_dh_M, Acyl-CoA_dh_1
QFU80907.1 (341 aa, - strand): sugar 4,6-dehydratase. predicted role: biosynthetic, additional; domain order NAD_binding_4
QFU80908.1 (298 aa, - strand): sugar nucleotidyltransferase. predicted role: biosynthetic, additional; domains NTP_transf_3
QFU80909.1 (332 aa, - strand): sugar 3-ketoreductase. predicted role: biosynthetic, additional
QFU80910.1 (202 aa, - strand): sugar 5-epimerase. predicted role: biosynthetic, additional; domains dTDP_sugar_isom
QFU80911.1 (274 aa, - strand): TetR type regulatory protein. predicted role: regulatory
QFU80912.1 (211 aa, - strand): Forkhead-associated protein
QFU80913.1 (298 aa, - strand): putative regulatory protein
QFU80914.1 (309 aa, - strand): LysR family transcriptional regulator. predicted role: regulatory
QFU80915.1 (183 aa, + strand): acetyltransferase. predicted role: biosynthetic, additional

References: PMID 31635159, doi:10.3390/md17100593

This cluster makes lobophorin CR4 (MIBiG BGC0002550).

Compounds
lobophorin CR4